# Putative Vectorial Glycosyl Polymerization (VGP)
Organism: Homo sapiens
Source: TCDB, family

Members (3):
HAS1, HAS2, UGCG